N-terminal-L-alanine (cpd37125) in ModelSEED biochemistry

formula C3H7NOR, charge 1; SMILES *C(=O)[C@H](C)[NH3+]

Synonyms: an N-terminal L-alanyl-[protein]; an N-terminal [protein]-L-alanine

MetaCyc N-terminal-L-alanine

Formed in:
- H2O + L-methionyl-L-alanyl-Protein <=> L-Methionine + N-terminal-L-alanine (rxn43566)
Consumed in:
- Acetyl-CoA + N-terminal-L-alanine <=> CoA + H+ + N-terminal-N-Ac-L-alanine (rxn42729)